MNXR197518: reaction in the MetaNetX namespace

Reaction: Pelargonidin (MNXM1369124) + 3 H(+) (MNXM1) + 2 NADPH (MNXM738702) = (+)-epiafzelechin (MNXM165243) + 2 NADP(+) (MNXM5)
Mass and charge balanced.
Compounds:
- Pelargonidin (MNXM1369124; seedM:cpd03501), C15H9O5, charge -1, SMILES O=C1C=C([O-])C2=CC(=O)C(C3=CC=C(O)C=C3)OC2=C1
- H(+) (MNXM1; mnx:PROTON), H, charge 1, SMILES [H+]
- NADPH (MNXM738702; chebi:57783), C21H26N7O17P3, charge -4, SMILES NC(=O)C1=CN([C@@H]2O[C@H](COP(=O)([O-])OP(=O)([O-])OC[C@H]3O[C@@H](N4C=NC5=C4N=CN=C5N)[C@H](OP(=O)([O-])[O-])[C@@H]3O)[C@@H](O)[C@H]2O)C=CC1
- (+)-epiafzelechin (MNXM165243; metacycM:CPD-19099), C15H14O5, charge 0, SMILES OC1=CC=C([C@@H]2OC3=C(C[C@@H]2O)C(O)=CC(O)=C3)C=C1
- NADP(+) (MNXM5; chebi:58349), C21H25N7O17P3, charge -3, SMILES NC(=O)C1=CC=C[N+]([C@@H]2O[C@H](COP(=O)([O-])OP(=O)([O-])OC[C@H]3O[C@@H](N4C=NC5=C4N=CN=C5N)[C@H](OP(=O)([O-])[O-])[C@@H]3O)[C@@H](O)[C@H]2O)=C1

The same reaction in each source database:
- ModelSEED rxn48092: 2 NADP + (+)-epiafzelechin = 2 NADPH + 2 H+ + Pelargonidin
